Organism: Corynebacterium efficiens YS-314
Source: RegPrecise 3
Regulator type: Transcription factor
Size: 1 genes in 1 operons
Method: comparative genomics reconstruction; positions are relative to the first gene's start codon

Regulated operons:
- lp_2742. Site: TAGGGTTAGTTACCTGAGTAACTAACCAAT at -50 (score 6.5). Genes: lp_2742 (CE2809): Transcriptional regulator, GntR family.

Regulon: Cg3261 regulon
Biological process: Multidrug resistance; Multidrug efflux
Regulator family: GntR/Others
Regulator locus tag: CE2809
Regulog: Cg3261 - Corynebacteriaceae
